A biochemical reaction

[Equation]
2-Succinyl-5-enolpyruvyl-6-hydroxy-3-cyclohexene-1-carboxylate <=> (1R,6R)-6-Hydroxy-2-succinylcyclohexa-2,4-diene-1-carboxylate + Pyruvate

[Compounds]
  Pyruvate (C00022, C3H4O3)
  (1R,6R)-6-Hydroxy-2-succinylcyclohexa-2,4-diene-1-carboxylate (C05817, C11H12O6)
  2-Succinyl-5-enolpyruvyl-6-hydroxy-3-cyclohexene-1-carboxylate (C16519, C14H16O9)

[Substrate-product pairs]
  Pyruvate / 2-Succinyl-5-enolpyruvyl-6-hydroxy-3-cyclohexene-1-carboxylate (RC02148)
  (1R,6R)-6-Hydroxy-2-succinylcyclohexa-2,4-diene-1-carboxylate / 2-Succinyl-5-enolpyruvyl-6-hydroxy-3-cyclohexene-1-carboxylate (RC02475)

[Pathways]
  Ubiquinone and other terpenoid-quinone biosynthesis (map00130)
  Metabolic pathways (map01100)
  Biosynthesis of secondary metabolites (map01110)
  Biosynthesis of cofactors (map01240)

[Modules]
  Menaquinone biosynthesis, chorismate (+ polyprenyl-PP) => menaquinol (M00116)
  Phylloquinone biosynthesis, chorismate (+ phytyl-PP) => phylloquinol (M00932)

This reaction is 2-succinyl-6-hydroxy-2,4-cyclohexadiene-1-carboxylate synthase.
KEGG reaction R08166

[Enzymes]
  2.5.1.65 O-phosphoserine sulfhydrylase (EC 4.2.99.20)

[Orthologs]
  2-succinyl-6-hydroxy-2,4-cyclohexadiene-1-carboxylate synthase (menH, K08680): E. coli menH
  isochorismate synthase / 2-succinyl-5-enolpyruvyl-6-hydroxy-3-cyclohexene-1-carboxylate synthase / 2-succinyl-6-hydroxy-2,4-cyclohexadiene-1-carboxylate synthase / o-succinylbenzoate synthase (PHYLLO, K14759): Arabidopsis PHYLLO

[Comment]
  SHCHC synthase

[Cross-references]
  RHEA: 25600
